ZRANB3 (Homo sapiens): relations recorded in Comparative Toxicogenomics Database
Gene-to-gene relations here were derived automatically, often by joining two papers through a shared chemical. They need not mean that one gene acts on the other.

ZRANB3 has its expression controlled by INS [PMID 28628672]; NOG [PMID 27188386].
ZRANB3 is affected by (-)-epigallocatechin 3-gallate [PMID 22079256]; 2,3,7,8-tetrachlorodibenzodioxine [PMID 20106945, 21632981]; 3-isobutyl-1-methyl-7H-xanthine [PMID 28628672]; 4,4'-sulfonyldiphenol [PMID 28628672]; CGP 52608 [PMID 28238834]; N-Nitrosopyrrolidine [PMID 32234424]; O-methyleugenol [PMID 32234424]; Resveratrol [PMID 23557933]; aflatoxin B1 [PMID 19770486, 20106945, 21641981, 22100608]; all-trans-retinoic acid [PMID 33167477]; aristolochic acid A [PMID 33212167]; benzo[a]pyrene [PMID 20106945, 21632981, 21715664, 26238291]; benzo[a]pyrene diol epoxide I [PMID 26238291]; caffeine [PMID 35688186]; cisplatin [PMID 27392435, 27594783]; coumarin [PMID 35688186]; cyclosporin A [PMID 20106945]; dexamethasone [PMID 28628672]; dicrotophos [PMID 28302478]; dorsomorphin [PMID 27188386]; ethyl methanesulfonate [PMID 23649840]; formaldehyde [PMID 23649840]; indometacin [PMID 28628672]; methyl methanesulfonate [PMID 23649840, 26011545]; methylmercury chloride [PMID 28001369].
ZRANB3 is affected by panobinostat [PMID 27188386]; paracetamol [PMID 29067470]; phenylmercury acetate [PMID 26272509, 27188386]; potassium chromate [PMID 22079256]; sunitinib [PMID 31533062]; urethane [PMID 28818685]; valproic acid [PMID 23179753, 24935251, 25979313, 26272509, 27188386, 28001369 and 1 more].
ZRANB3 is in a complex with RORA.